Category: [Soluble HLA class I histocompatibility antigen
Organism: Homo sapiens
Source: UniProt location, location

Members (2):
1. HLA-E, HLA-G